Regulation between ROCK and MLC
Role of Rho kinase signal pathway in inflammatory bowel disease. Yuan Huang, et al. Int J Clin Exp Med. 2015;8(3):3089-3097. PMC4443031, F1

Regulation between ROCK and MLC. Extracellular signals initiate the activity of Rho, which then binds to Rho kinase and change GDP-Rho into GTP-Rho. Activated Rho kinase phosphorylates MLC, leading to an accumulation of pMLC. With the increasing of pMLC, it enhances stress fibrosis formation and rearranges F-actin cytoskeleton.
